Organism: Methylocella silvestris (strain DSM 15510 / CIP 108128 / LMG 27833 / NCIMB 13906 / BL2)

Sub-pathway: L-glutamate 5-semialdehyde from L-glutamate
Step 2 of 2: Gamma-glutamyl phosphate reductase, gene proA (Msil_3276), UniProt B8EQH0, EC 1.2.1.41
  L-glutamate 5-semialdehyde + phosphate + NADP(+) = L-glutamyl 5-phosphate + NADPH + H(+) [RHEA:19541]
  Location: Cytoplasm
  Function: Catalyzes the NADPH-dependent reduction of L-glutamate 5-phosphate into L-glutamate 5-semialdehyde and phosphate. The product spontaneously undergoes cyclization to form 1-pyrroline-5-carboxylate.
  Evidence for the pathway: by sequence model

Pathway: L-proline biosynthesis (amino-acid biosynthesis) in Methylocella silvestris (strain DSM 15510 / CIP 108128 / LMG 27833 / NCIMB 13906 / BL2).
